Type: synthetic organic

Targets:
5-HT2A receptor [Htr2a] (antagonist; pKd 8.8; rat; PMID 11040033)
5-HT2A receptor [HTR2A] (antagonist; pKd 8.6-9.7; human; PMID 15322733, 12738034)

Ligand: [3H]ketanserin